3,5-dimethoxy-4'-hydroxystilbene
Mus musculus, Comparative Toxicogenomics Database, MeSH C506282

3,5-dimethoxy-4'-hydroxystilbene results in decreased phosphorylation of protein:
- Creb1 (PMID 17135264)

3,5-dimethoxy-4'-hydroxystilbene results in decreased expression of mRNA:
- Nos2 (PMID 17135264)

3,5-dimethoxy-4'-hydroxystilbene results in increased expression of mRNA:
- Nos3 (PMID 17135264)

Interactions in context:
- [3,5-dimethoxy-4'-hydroxystilbene results in decreased expression of NOS2 mRNA] inhibits the reaction [Nitric Oxide results in increased expression of BCL2 mRNA] (PMID 17135264)
- [3,5-dimethoxy-4'-hydroxystilbene results in decreased phosphorylation of CREB1 protein] which results in decreased expression of BCL2 mRNA (PMID 17135264)
- 3-(5'-hydroxymethyl-2'-furyl)-1-benzylindazole inhibits the reaction [3,5-dimethoxy-4'-hydroxystilbene results in decreased expression of BCL2 mRNA] (PMID 17135264)
- S-Nitroso-N-Acetylpenicillamine inhibits the reaction [3,5-dimethoxy-4'-hydroxystilbene results in decreased phosphorylation of CREB1 protein] (PMID 17135264)
- [3,5-dimethoxy-4'-hydroxystilbene co-treated with Quercetin] results in decreased expression of NOS2 mRNA (PMID 17135264)
- [3,5-dimethoxy-4'-hydroxystilbene co-treated with Quercetin] results in increased expression of NOS3 mRNA (PMID 17135264)
